Candidate Homo sapiens genes, from OCR of the figure and alias matching: ABL1, GRK2, MDM2, CDK2, PIN1

Caption: Dual-axis regulation of GRK2 ubiquitination and phosphorylation [7, 20, 45, 52–56]: Left axis: upon GPCR activation, GRK2 is recruited to the plasma membrane, phosphorylates the receptor, and promotes β-arrestin binding to mediate receptor endocytosis and downregulation; Right axis: CDK2/CyclinA phosphorylates GRK2 at Ser670, recruits Pin1, enhances the interaction between GRK2 and the E3 ubiquitin ligase MDM2, leading to GRK2 ubiquitination and degradation, thereby establishing a negative feedback loop; concurrently, GRK2 binds to the p85 regulatory subunit, activates the AKT signaling pathway, and subsequently inhibits cell cycle progression
Paper: Regulation of G protein-coupled receptor kinase 2 and its role in tumors. Chenmin Liu, et al. J Transl Med. 2026;24(NA). PMC12892777, F2
Pathway figure: G protein-coupled receptor kinase 2 and its role in tumors
